folA
Escherichia coli K-12 MG1655, RegulonDB 14.5

Location: 49823-50302, forward strand
Promoter sequences: the transcription start is the capital letter

Genes in order:
1. folA (b0048): dihydrofolate reductase

Transcription units:
- folA, from promoter folAp (sigma70), start -24 from folA, sequence ttcctcaacatcatcctcgcaccagtcgacgacggtttacgctttacgtatagtggcgacAattttttttatcgggaaatc; activated by TyrR-L-tyrosine, IHF. Weak evidence, PMID 3031429, 17557822.
